CM_PM19804630::Activation_Mek (Virtual Cell model, repository virtualcell/vcdb)

cloned from 'Agarwal CM-PM-MB2::Orton2009 - ModelBrick_Mek' owned by user savi06
cloned from 'Orton2009 - ModelBrick_Mek' owned by user mblinov
cloned from 'Orton2009 - ModelBrick_Mek' owned by user cab15130


Species
- species_6: symbol Raf1_act; initial (1800.0 * (t > 1.0) * (t < 3.0))
- species_8: symbol Mek_act; initial 0
- species_9: symbol Mek; initial 600000
- species_23: symbol bRaf_act; initial (14000.0 * (t > 1.0) * (t < 7.0))
- species_26: symbol PP2A_act; initial 120000

Reactions
1. Mek_Activation: species_9 => species_8
   modifier: species_6 (raises the rate)
   rate = (Kcat * Raf1_act * Mek / (km + Mek))
   with km = 4.76835e+06 mmol.ml-1, Kcat = 185.759 min-1
   in cell
2. Mek_Deactivation: species_8 => species_9
   modifier: species_26 (raises the rate)
   rate = (Kcat * PP2A_act * Mek_act / (km + Mek_act))
   with km = 518753 mmol.ml-1, Kcat = 2.83243 min-1
   in cell
3. Mek_Activation_bRaf: species_9 => species_8
   modifier: species_23 (raises the rate)
   rate = (kcat * bRaf_act * Mek / (km + Mek))
   with km = 4.76835e+06 mmol.ml-1, kcat = 185.759 min-1
   in cell